Pathway figure: Promotion of ILC3 cell proliferation in m6A-dependent manner
Paper: N6-methyladenosine and its epitranscriptomic effects on hematopoietic stem cell regulation and leukemogenesis. Kao-Jung Chang, et al. Mol Med. 2024;30(NA). PMC11536562, F4
Candidate Homo sapiens genes, from OCR of the figure and alias matching: ALKBH5, NR4A1, NOTCH2

Caption: Promotion of ILC3 cell proliferation in m6A-dependent manner. Circular RNA circZbtb20 promotes m6A removal from Nr4a1 mRNA by recruiting m6A eraser ALKBH5. This prevents YTHDF2-dependent degradation of Nr4a1 mRNA and thus increases the expression of NR4A1 transcription factor. NR4A1 activates the NOTCH2 signaling pathway that promotes ILC3 cell proliferation
